EC 2.7.7.30: fucose-1-phosphate guanylyltransferase

Reaction catalysed:
- beta-L-fucose 1-phosphate + GTP + H(+) = GDP-beta-L-fucose + diphosphate
Other names: GDP-fucose diphosphorylase; GDP-fucose pyrophosphorylase
Class: Transferases (EC 2.-.-.-) > Transferring phosphorus-containing groups (EC 2.7.-.-) > Nucleotidyltransferases (EC 2.7.7.-)
Rhea reactions: beta-L-fucose 1-phosphate + GTP + H(+) = GDP-beta-L-fucose + diphosphate (RHEA:13549)
Cofactors recorded on its proteins: Mn(2+) (2), Mg(2+) (2)

Swiss-Prot proteins (4 in 4 organisms):
- Arabidopsis thaliana (Mouse-ear cress): FKGP (Q9LNJ9)
- Bacteroides fragilis: fkp (Q58T34)
- Homo sapiens (Human): FPGT (O14772)
- Mus musculus (Mouse): Fpgt (G5E8F4)
